Caption: Schematic illustration of ZA-CaP bilayer coating Mg-Sr alloy regulating the cross-talk of osteoblast-osteoclast in the microenvironment of bone remodelling through OPG/RANKL/RANK signalling pathway. ZA and ions released from the Mg-Sr alloy could promote the secretion of OPG from osteoblasts, which competitively interrupt the RANK-RANKL system. Therefore, our surface modified Mg-Sr alloy could inhibit the osteoclasts differentiation from monocytes and osteoclast maturation, as well as be beneficial to osteogenesis.
Paper: Regulation of osteogenesis and osteoclastogenesis by zoledronic acid loaded on biodegradable magnesium-strontium alloy. Mei Li, et al. Sci Rep. 2019;9:933. PMC6353919, F11
Pathway figure: Schematic illustration of ZA-CaP bilayer coating Mg-Sr alloy regulating the cross-talk of osteoblast-osteoclast in the microenvironment of bone remodelling through OPG/RANKL/RANK signalling pathway
